# C4a-C6a:*-O6a:C2y+O4a-C2y+O6a
KEGG reaction class RC01500 (atom-type changes at the reaction centre, the different atoms and the matched atoms)

Substrate-product pairs
  Perillyl aldehyde / Perillic acid
  Myrtenal / Myrtenic acid
  Pentalen-13-al / 1-Deoxypentalenate
  Zealexin A1 / (4S)-4-(5,5-Dimethylcyclohex-1-en-1-yl)cyclohex-1-ene-1-carbaldehyde

Reactions
  Perillyl aldehyde + H2O + NAD+ <=> Perillic acid + NADH + H+ (R06366)
  Myrtenal + H2O + Acceptor <=> Myrtenic acid + Reduced acceptor (R06403)
  Pentalen-13-al <=> 1-Deoxypentalenate (R11315)
  (4S)-4-(5,5-Dimethylcyclohex-1-en-1-yl)cyclohex-1-ene-1-carbaldehyde + Oxygen + [Reduced NADPH---hemoprotein reductase] <=> Zealexin A1 + H2O + [Oxidized NADPH---hemoprotein reductase] (R12229)

Pathways
  Limonene degradation (rn00903)
  Pinene, camphor and geraniol degradation (rn00907)
  Biosynthesis of various antibiotics (rn00998)
  Metabolic pathways (rn01100)
  Biosynthesis of secondary metabolites (rn01110)

Orthologs
  aldehyde dehydrogenase (NAD+) [EC:1.2.1.3] (K00128)
